MNXR148122: 1-phosphatidyl-D-myo-inositol inositolphosphohydrolase (cyclic-phosphate-forming)

Reaction: H(+) (MNXM1) + 1D-myo-inositol 1,2-cyclic phosphate (MNXM2910) + 1,2-Diacyl-sn-glycerol (MNXM738570) = 1-Phosphatidyl-D-myo-inositol (MNXM730330)
Mass and charge balanced.
Compounds:
- H(+) (MNXM1; mnx:PROTON), H, charge 1, SMILES [H+]
- 1D-myo-inositol 1,2-cyclic phosphate (MNXM2910; chebi:58484), C6H10O8P, charge -1, SMILES O=P1([O-])O[C@@H]2[C@H](O)[C@@H](O)[C@H](O)[C@@H](O)[C@@H]2O1
- 1,2-Diacyl-sn-glycerol (MNXM738570; keggC:C00641), C5H6O5*2, charge 0, SMILES [*]C(=O)OCC(CO)OC([*])=O
- 1-Phosphatidyl-D-myo-inositol (MNXM730330; keggC:C01194), C11H17O13P*2, charge 0, SMILES [*]C(=O)OCC(COP(=O)(O)O[C@@H]1[C@H](O)[C@H](O)[C@@H](O)[C@H](O)[C@H]1O)OC([*])=O
EC numbers: 4.6.1.13 (phosphatidylinositol diacylglycerol-lyase)

The same reaction in each source database:
- KEGG R03364 (1-phosphatidyl-D-myo-inositol inositolphosphohydrolase (cyclic-phosphate-forming)): 1-Phosphatidyl-D-myo-inositol <=> D-myo-Inositol 1,2-cyclic phosphate + 1,2-Diacyl-sn-glycerol
